Pathway figure: Rationale for combination therapy in lymphoma
Paper: From drug discovery to biomarker-driven clinical trials in lymphoma. Anas Younes, et al. Nat Rev Clin Oncol. ;9(11):643-653. PMC5206990, F3
Possible Homo sapiens genes, matched automatically to the figure's text: BCR, CD40, JAK2, JAK1, LYN, SYK, BTK, MTOR, CD79B, CD79A

Caption: Rationale for combination therapy in lymphoma. Lymphoma cells frequently use several activated oncogenic pathways to promote their growth and survival. In some cases, activation of one receptor or several receptors is involved in the oncogenic process. Furthermore, within one pathway, such as the PI3K/AKT/mTOR pathway, several proteins can be therapeutically targeted.
